5-chlorobenzo(d)isoxazol-3-ol
Rattus norvegicus, Comparative Toxicogenomics Database, MeSH C531067

5-chlorobenzo(d)isoxazol-3-ol results in decreased activity of protein:
- Dao (PMID 20952482)
